Validated targets of C-MYC transcriptional repression

Organism: Homo sapiens
Source: NCI-Nature Pathway Interaction Database myc_represspathway

Outcomes:
- cell cycle arrest: inhibited by: MYC/Max/MIZ-1
- cell cycle arrest: activated by: MIZ-1 (ZBTB17)

Steps (the source gives no order; links and order are inferred where one step's product is used by another):

1. Complex assembly
Inputs: IRF-8 (IRF8) + MIZ-1 (ZBTB17) [cytoplasm] + MYC/Max {form 5} [nucleus]
Outputs: MYC/Max/MIZ-1 [nucleus] + MIZ-1/IRF8 [nucleus]
Where:
  MYC/Max {form 5} = complex of MYC, Max
  MYC/Max/MIZ-1 = complex of MYC, Max, MIZ-1 (ZBTB17)
  MIZ-1/IRF8 = complex of IRF-8 (IRF8), MIZ-1 (ZBTB17)
Evidence (PubMed): 9312026, 9927431, 18045875
Leads to: step 8, step 4, step 9, step 10, step 6, step 11, step 12, step 13, step 14, step 15, step 16, step 25, step 17, step 2, step 18, step 19, step 20, cell cycle arrest

2. Gene expression
Product: NRAMP1 (SLC11A1)
Activated by: SPI1 [nucleus] | MIZ-1/IRF8 [nucleus]
Evidence (PubMed): 15506972, 18045875

3. Complex assembly
Inputs: MIZ-1 (ZBTB17) [cytoplasm] + p300 (EP300) + MYC/Max {form 5} [nucleus]
Outputs: MYC/Max/MIZ-1 [nucleus] + MIZ-1/p300 [nucleus]
Where:
  MIZ-1/p300 = complex of MIZ-1 (ZBTB17), p300 (EP300)
Evidence (PubMed): 9312026, 11283613, 9927431
Leads to: step 8, step 4, step 9, step 10, step 6, step 11, step 12, step 13, step 14, step 15, step 16, step 25, step 17, step 18, step 19, step 20, cell cycle arrest

4. Complex assembly
Inputs: MYC/Max/MIZ-1 + SMAD2-3/SMAD4
Outputs: SMAD2-3/SMAD4/MYC/Max/MIZ-1
Compartment: nucleus
Where:
  SMAD2-3/SMAD4 = complex of SMAD2-3-active {active}, SMAD4
  SMAD2-3-active {active} = any of SMAD2 {O-phospho-L-serine at 465, O-phospho-L-serine at 467}, Smad3 {O-phospho-L-serine at 423, O-phospho-L-serine at 425}
  SMAD2-3/SMAD4/MYC/Max/MIZ-1 = complex of MYC, Max, MIZ-1 (ZBTB17), SMAD2-3-active {active}, SMAD4
Evidence (PubMed): 11804592
Leads to: step 5

5. Gene expression
Product: p15INK4b (CDKN2B)
Activated by: SMAD2-3/SMAD4/SP1
Inhibited by: SMAD2-3/SMAD4/MYC/Max/MIZ-1 [nucleus]
Where:
  SMAD2-3/SMAD4/SP1 = complex of SP1, SMAD2-3-active {active}, SMAD4
Evidence (PubMed): 11283613, 11804592, 11283614

6. Complex assembly
Inputs: MYC/Max/MIZ-1 [nucleus] + GFI1 + DNMT3A
Outputs: MYC/Max/MIZ-1/DNMT3A/GFI1 [nucleus]
Where:
  MYC/Max/MIZ-1/DNMT3A/GFI1 = complex of GFI1, MYC, DNMT3A, Max, MIZ-1 (ZBTB17)
Evidence (PubMed): 20190815, 15616584
Leads to: step 7

7. Gene expression
Product: p21CIP1 (CDKN1A)
Activated by: MIZ-1 (ZBTB17) [nucleus]
Inhibited by: the process DNA methylation | MYC/Max/MIZ-1/DNMT3A/GFI1 [nucleus]
Evidence (PubMed): 20190815, 15616584, 12545156, 12384701, 10920185

8. Gene expression
Product: beta1 integrin (ITGB1)
Inhibited by: MYC/Max/MIZ-1 [nucleus]
Evidence (PubMed): 16391002

9. Gene expression
Product: CEBPD
Activated by: SP1 [nucleus] | CREB1 [nucleus] | TBP [nucleus]
Inhibited by: the process cell proliferation | MYC/Max/MIZ-1 [nucleus]
Evidence (PubMed): 17471507

10. Gene expression
Product: beta4 integrin (ITGB4)
Inhibited by: MYC/Max/MIZ-1 [nucleus]
Evidence (PubMed): 16391002

11. Gene expression
Product: RANTES (CCL5)
Activated by: MIZ-1 (ZBTB17) [nucleus]
Inhibited by: MYC/Max/MIZ-1 [nucleus]
Evidence (PubMed): 17159920

12. Gene expression
Product: alpha6 Integrin (ITGA6)
Inhibited by: MYC/Max/MIZ-1 [nucleus]
Evidence (PubMed): 16391002

13. Gene expression
Product: clusterin
Inhibited by: MYC/Max/MIZ-1 [nucleus]
Evidence (PubMed): 16391002

14. Complex assembly
Inputs: MYC/Max/MIZ-1 [nucleus] + ZO2 (TJP2)
Outputs: MYC/Max/MIZ-1/ZO2 [nucleus]
Where:
  MYC/Max/MIZ-1/ZO2 = complex of MYC, Max, MIZ-1 (ZBTB17), ZO2 (TJP2)
Evidence (PubMed): 17881732

15. Gene expression
Product: NDRG2
Activated by: MIZ-1 (ZBTB17)
Inhibited by: MYC/Max/MIZ-1 [nucleus]
Evidence (PubMed): 17050536

16. Gene expression
Product: MAD4 (MXD4)
Activated by: MIZ-1 (ZBTB17) [nucleus]
Inhibited by: the process cell proliferation | MYC/Max/MIZ-1 [nucleus]
Evidence (PubMed): 16167342, 12418961

17. Gene expression
Product: COL1A2
Inhibited by: MYC/Max/MIZ-1 [nucleus]
Evidence (PubMed): 16391002

18. Gene expression
Product: BCL2
Activated by: MIZ-1 (ZBTB17)
Inhibited by: MYC/Max/MIZ-1 [nucleus]
Evidence (PubMed): 17082179, 12695333, 16352593

19. Gene expression
Product: Galectin-1 (LGALS1)
Inhibited by: MYC/Max/MIZ-1 [nucleus]
Evidence (PubMed): 16391002

20. Gene expression
Product: HMGCS2
Activated by: SP1 [nucleus] | MIZ-1 (ZBTB17) [nucleus]
Inhibited by: MYC/Max/MIZ-1 [nucleus]
Evidence (PubMed): 16940161

21. Complex assembly
Inputs: NF-Y + MYC/Max {form 5} [nucleus]
Outputs: MYC/Max/NF-Y [nucleus]
Where:
  NF-Y = complex of NFYA, NFYB, NFYC
  MYC/Max/NF-Y = complex of NFYA, MYC, Max, NFYB, NFYC
Evidence (PubMed): 11282029
Leads to: step 22

22. Gene expression
Product: PDGFRB
Activated by: NF-Y
Inhibited by: MYC/Max/NF-Y [nucleus]
Evidence (PubMed): 11282029

23. Complex assembly
Inputs: HDAC3 + MYC/Max {form 5} [nucleus]
Outputs: MYC/Max/HDAC3 [nucleus]
Where:
  MYC/Max/HDAC3 = complex of MYC, Max, HDAC3
Evidence (PubMed): 18483244
Leads to: step 24, step 25

24. Gene expression
Product: ID2
Inhibited by: the process histone deacetylase activity | MYC/Max/HDAC3 [nucleus]
Evidence (PubMed): 18483244

25. Gene expression
Product: CHOP (DDIT3)
Inhibited by: MYC/Max/HDAC3 [nucleus] | MYC/Max/MIZ-1 [nucleus]
Evidence (PubMed): 15021909, 18483244

26. Gene expression
Product: TMEFF2
Inhibited by: MYC/Max {form 5} [nucleus]
Evidence (PubMed): 12729735

27. Gene expression
Product: SFXN3
Inhibited by: MYC/Max {form 5} [nucleus]
Evidence (PubMed): 12747840

28. Gene expression
Product: MIR22
Inhibited by: MYC/Max {form 5} [nucleus]
Evidence (PubMed): 18066065

29. Gene expression
Product: p27Kip1 (CDKN1B)
Activated by: FOXO3a [nucleus]
Inhibited by: MYC/Max {form 5} [nucleus]
Evidence (PubMed): 18393360, 11313917

30. Gene expression
Product: DKK1
Inhibited by: MYC/Max {form 5} [nucleus]
Evidence (PubMed): 17485441

31. Gene expression
Product: MYC
Inhibited by: p107 (RBL1) [nucleus] | MYC/Max {form 5} [nucleus]
Evidence (PubMed): 8972190, 14716294, 2182320

32. Gene expression
Product: DNTT
Inhibited by: MYC/Max {form 5} [nucleus]
Evidence (PubMed): 7870572

33. Gene expression
Product: MIR26A1
Inhibited by: MYC/Max {form 5} [nucleus]
Evidence (PubMed): 18066065

34. Gene expression
Product: psoriasin (S100A7)
Activated by: TBP [nucleus]
Inhibited by: BRCA1 | MYC/Max {form 5} [nucleus]
Evidence (PubMed): 16288014

35. Gene expression
Product: DLEU2 (RNA)
Inhibited by: MYC/Max {form 5} [nucleus]
Evidence (PubMed): 12747840

36. Gene expression
Product: DLEU1 (RNA)
Inhibited by: MYC/Max {form 5} [nucleus]
Evidence (PubMed): 12747840

37. Gene expression
Product: NDRG1
Inhibited by: MYC/Max {form 5} [nucleus]
Evidence (PubMed): 18455888

38. Gene expression
Product: PPP2R4 (PTPA)
Inhibited by: MYC/Max {form 5} [nucleus]
Evidence (PubMed): 12747840

39. Gene expression
Product: FTH1
Inhibited by: MYC/Max {form 5} [nucleus]
Evidence (PubMed): 9924025

40. Gene expression
Product: ZFP36L1
Inhibited by: MYC/Max {form 5} [nucleus]
Evidence (PubMed): 12747840

41. Gene expression
Product: c-FLIP (CFLAR)
Inhibited by: MYC/Max {form 5} [nucleus]
Evidence (PubMed): 15367674

42. Gene expression
Product: TMEM126A
Inhibited by: MYC/Max {form 5} [nucleus]
Evidence (PubMed): 12747840

43. Gene expression
Product: GADD45A
Inhibited by: MYC/Max {form 5} [nucleus]
Evidence (PubMed): 9869632, 15021909

44. Gene expression
Product: CEBPA
Inhibited by: MYC/Max {form 5} [nucleus]
Evidence (PubMed): 7556187, 12695333

45. Gene expression
Product: SFRP1
Inhibited by: MYC/Max {form 5} [nucleus]
Evidence (PubMed): 17485441

46. Gene expression
Product: MIR26B
Inhibited by: MYC/Max {form 5} [nucleus]
Evidence (PubMed): 18066065

47. Gene expression
Product: MIR23B
Inhibited by: MYC/Max {form 5} [nucleus]
Evidence (PubMed): 19219026

48. Gene expression
Product: WNT5A
Inhibited by: MYC/Max {form 5} [nucleus]
Evidence (PubMed): 17159920

49. Gene expression
Product: MIRLET7G
Inhibited by: MYC/Max {form 5} [nucleus]
Evidence (PubMed): 18066065

50. Gene expression
Product: GTF2H2
Inhibited by: MYC/Max {form 5} [nucleus]
Evidence (PubMed): 12747840

51. Gene expression
Product: MIR26A2
Inhibited by: MYC/Max {form 5} [nucleus]
Evidence (PubMed): 18066065

52. Gene expression
Product: erbB2
Inhibited by: MYC/Max {form 5} [nucleus]
Evidence (PubMed): 1670896

53. Gene expression
Product: TSC2
Inhibited by: MYC/Max {form 5} [nucleus]
Evidence (PubMed): 18056446

54. Gene expression
Product: Cyclin D1 (CCND1)
Activated by: MIZ-1 (ZBTB17)
Inhibited by: HDAC1 [nucleus]
Evidence (PubMed): 9312026, 17881732

55. Gene expression
Product: CSDE1
Inhibited by: MYC/Max {form 5} [nucleus]
Evidence (PubMed): 12747840

56. Gene expression
Product: ALDH9A1
Inhibited by: MYC/Max {form 5} [nucleus]
Evidence (PubMed): 12747840

57. Gene expression
Product: MIR34A
Inhibited by: MYC/Max {form 5} [nucleus]
Evidence (PubMed): 18066065

58. Gene expression
Product: MIR146A
Inhibited by: MYC/Max {form 5} [nucleus]
Evidence (PubMed): 18066065

Members (63): ALDH9A1, BCL2, BRCA1, CCL5, CCND1, CDKN1A, CDKN1B, CDKN2B, CEBPA, CEBPD, CFLAR, CLU, COL1A2, CREB1, CSDE1, DDIT3, DKK1, DNMT3A, DNTT, EP300, ERBB2, FOXO3, FTH1, GADD45A, GFI1, GTF2H2, HDAC1, HDAC3, HMGCS2, ID2, IRF8, ITGA6, ITGB1, ITGB4, LGALS1, MAX, MXD4, MYC, NDRG1, NDRG2, NFYA, NFYB, NFYC, PDGFRB, PTPA, RBL1, S100A7, SFRP1, SFXN3, SLC11A1, SMAD2, SMAD3, SMAD4, SP1, SPI1, TBP, TJP2, TMEFF2, TMEM126A, TSC2, WNT5A, ZBTB17, ZFP36L1